MNXR107461: urethane amidohydrolase (decarboxylating)

Reaction: ethanol (MNXM1108092) + CO2 (MNXM13) + NH4(+) (MNXM729302) = H(+) (MNXM1) + urethane (MNXM4867) + H2O (WATER)
Mass and charge balanced.
EC numbers: 3.5.1.75 (urethanase)

The same reaction in each source database:
- KEGG R02359 (urethane amidohydrolase (decarboxylating)): Urethane + H2O <=> Ethanol + CO2 + Ammonia
- MetaCyc URETHANASE-RXN: H+ + H2O + urethan = ammonium + CO2 + ethanol
- Rhea 21372: urethane + H2O + H(+) = ethanol + NH4(+) + CO2
- ModelSEED rxn01698 (Urethane amidohydrolase (decarboxylating); R02359; urethanase; urethane amidohydrolase (decarboxylating); urethane hydrolase): H2O + H+ + Urethane = CO2 + NH3 + Ethanol
- ModelSEED rxn47186: H2O + H+ + Urethane = CO2 + Ethanol + NH4+
